Pathway figure: Biosynthetic pathway of prenylated flavonoids recovered from EF
Paper: Advancements in the Biotransformation and Biosynthesis of the Primary Active Flavonoids Derived from Epimedium. Xiaoling Zhang, et al. Molecules. 2023 Oct;28(20). PMC10609448, F2
Text mining of the figure suggests these Homo sapiens genes: ACACA, BMS1, ACACB, SLC35A2, UGT1A, UGT1A1, UGT1A2P, UGT1A3, UGT1A4, UGT1A5, UGT1A6, UGT1A7, UGT1A8, UGT1A9, UGT1A10, UGT1A11P, UGT1A12P, UGT1A13P, UGT2A1, UGT2A2, UGT2A3, UGT2B4, UGT2B7, UGT2B10, UGT2B11, UGT2B15, UGT2B17, UGT2B24P, UGT2B25P, UGT2B26P, UGT2B27P, UGT2B28, UGT2B29P, UGT3A1, UGT3A2, UGT8, PAM, LRIT1, SHCBP1, TALDO1, LRSAM1, LYST, OR3A1, OR3A2, OR3A3, DHX9, SUCO

Caption: The biosynthetic pathway of prenylated flavonoids recovered from EF. Phase 1: the phenylpropanoid pathway; phase 2: the core pathway; phase 3: further enzymatic modification pathways. PAL: phenylalanine ammonia lyase, C4H: cinnamate-4-hydroxylase, TAL: tyrosine ammonia lyase, 4CL: 4-coumarate CoA ligase, ACC: acetyl-CoA carboxylase, CHS: chalcone synthase, CHI: chalcone isomerase, F3H: flavanone 3-hydroxylase, FLS: flavonol synthase, PT: prenyltransferase, UGT: UDP-glycosyltransferase, OMT: O-methyltransferase, Glu: Glucose, Rha: Rhamnose, Xyl: Xylose.
